Ets1 (MGI:MGI:95455)
GO-CAM causal activity model. Organism: Mus musculus.

Annotated activities:
- Ets1 has DNA binding [direct assay: PMID 15541767]
- Ets1 has DNA-binding transcription factor activity [direct assay: PMID 12119294]
- Ets1 acts causally upstream of or within positive regulation of transcription by RNA polymerase II (input Kdr) [genetic interaction: PMID 12464608]
- Ets1 acts causally upstream of or within regulation of transcription by RNA polymerase II [direct assay: PMID 15541767]
- Ets1 has sequence-specific DNA binding [direct assay: PMID 1409581]
Other statements:
- Ets1 (located in nucleus) [direct assay: PMID 12119294]
- Ets1 (part of transcription regulator complex) [direct assay: PMID 12464608]